Porphyrin and Chlorophyll Metabolism in Komagataella pastoris
Subsystem of Torres2019 - Contextualized P. pastoris GSMM under glucose growth and various oxygenation levels (BioModels MODEL1910040001), a genome-scale metabolic model of Komagataella pastoris. It holds 15 reactions and 16 genes.

reaction | equation | compartment | EC | gene rule | PMID
uroporphyrinogen decarboxylase (uroporphyrinogen I) | 4 H+ + Uroporphyrinogen I → 4 CO2 + Coproporphyrinogen I | cytosol | 4.1.1.37 | COBRAProtein541 | -
5-aminolevulinate synthase | H+ + Succinyl-CoA + Glycine → CO2 + CoA + 5-Aminolevulinate | mitochondria | 2.3.1.37 | COBRAProtein663 | -
porphobilinogen synthase | 2 5-Aminolevulinate → 2 H2O + H+ + Porphobilinogen | cytosol | 4.2.1.24 | COBRAProtein898 | -
hydroxymethylbilane synthase | H2O + 4 Porphobilinogen → 4 Ammonium + Hydroxymethylbilane | cytosol | 2.5.1.61 | COBRAProtein820 | -
uroporphyrinogen-III synthase | Hydroxymethylbilane → H2O + Uroporphyrinogen III | cytosol | 4.2.1.75 | COBRAProtein973 | -
uroporphyrinogen methyltransferase | 2 S-Adenosyl-L-methionine + Uroporphyrinogen III → H+ + 2 S-Adenosyl-L-homocysteine + dihydrosirohydrochlorin | cytosol | 2.1.1.107 | COBRAProtein972 | -
sirohydrochlorin dehydrogenase | NAD+ + dihydrosirohydrochlorin → H+ + NADH + sirohydrochlorin | cytosol | 1.3.1.76 | COBRAProtein933 | -
sirohydrochlorin ferrochetalase | Fe2+ + sirohydrochlorin → 2 H+ + Siroheme | cytosol | 4.99.1.4 | COBRAProtein933 | -
uroporphyrinogen decarboxylase (uroporphyrinogen III) | 4 H+ + Uroporphyrinogen III → 4 CO2 + Coproporphyrinogen III | cytosol | 4.1.1.37 | COBRAProtein541 | -
coproporphyrinogen oxidase (O2 required) | 2 H+ + Oxygen + Coproporphyrinogen III → 2 H2O + 2 CO2 + Protoporphyrinogen IX | cytosol | 1.3.3.3 | COBRAProtein730 | -
protoporphyrinogen oxidase, mitochondrial | 3 Oxygen + 2 Protoporphyrinogen IX → 6 H2O + 2 Protoporphyrin | mitochondria | 1.3.3.4 | COBRAProtein903 | -
Ferrochelatase, mitochondrial | Fe2+ + Protoporphyrin → 2 H+ + Protoheme | mitochondria | 4.99.1.1 | COBRAProtein767 | -
Heme O synthase, mitochondrial | H2O + Protoheme + Farnesyl diphosphate → Diphosphate + Heme O | mitochondria | 2.5.1.- | COBRAProtein284 | -
Heme O monooxygenase, mitochondrial | Oxygen + NADH + Heme O → H2O + H+ + NAD+ + Heme A | mitochondria | - | COBRAProtein299 or COBRAProtein298 or COBRAProtein297 | -
Cytochrome c apocytochrome-c-lyase | Protoheme → Ferricytochrome c | mitochondria | 4.4.1.17 | COBRAProtein518 and COBRAProtein517 | -

Genes: COBRAProtein284, COBRAProtein299, COBRAProtein298, COBRAProtein297, COBRAProtein518, COBRAProtein517, COBRAProtein541, COBRAProtein663, COBRAProtein730, COBRAProtein767, COBRAProtein820, COBRAProtein898, COBRAProtein903, COBRAProtein933, COBRAProtein972, COBRAProtein973